A KEGG module

[Reaction steps]
1. Biphenyl => cis-2,3-Dihydro-2,3-dihydroxybiphenyl. Biphenyl + Oxygen + NADH + H+ <=> cis-2,3-Dihydro-2,3-dihydroxybiphenyl + NAD+ (R05263, EC 1.14.12.18); catalysed by biphenyl 2,3-dioxygenase subunit alpha (bphAa, bphA1, K08689), biphenyl 2,3-dioxygenase subunit beta (bphAb, bphA2, K15750), biphenyl 2,3-dioxygenase ferredoxin component (bphAc, bphA3, K18087), biphenyl 2,3-dioxygenase ferredoxin reductase component (bphAd, bphA4, K18088). Alternatively: Biphenyl + Oxygen + NADPH + H+ <=> cis-2,3-Dihydro-2,3-dihydroxybiphenyl + NADP+ (R05264, EC 1.14.12.18); catalysed by biphenyl 2,3-dioxygenase subunit alpha (bphAa, bphA1, K08689), biphenyl 2,3-dioxygenase subunit beta (bphAb, bphA2, K15750), biphenyl 2,3-dioxygenase ferredoxin component (bphAc, bphA3, K18087), biphenyl 2,3-dioxygenase ferredoxin reductase component (bphAd, bphA4, K18088).
2. cis-2,3-Dihydro-2,3-dihydroxybiphenyl => Biphenyl-2,3-diol. cis-2,3-Dihydro-2,3-dihydroxybiphenyl + NAD+ <=> Biphenyl-2,3-diol + NADH + H+ (R05239, EC 1.3.1.56); catalysed by cis-2,3-dihydrobiphenyl-2,3-diol dehydrogenase (bphB, K08690).
3. Biphenyl-2,3-diol => 2-Hydroxy-6-oxo-6-phenylhexa-2,4-dienoate. Biphenyl-2,3-diol + Oxygen <=> 2-Hydroxy-6-oxo-6-phenylhexa-2,4-dienoate (R03462, EC 1.13.11.39); catalysed by biphenyl-2,3-diol 1,2-dioxygenase (bphC, K00462).
4. 2-Hydroxy-6-oxo-6-phenylhexa-2,4-dienoate => 2-Hydroxy-2,4-pentadienoate + Benzoate. 2-Hydroxy-6-oxo-6-phenylhexa-2,4-dienoate + H2O <=> Benzoate + 2-Hydroxy-2,4-pentadienoate (R02606, EC 3.7.1.8); catalysed by 2,6-dioxo-6-phenylhexa-3-enoate hydrolase (bphD, K10222).
5. New starting compound: 4-Chlorobiphenyl => cis-2,3-Dihydro-2,3-dihydroxy-4'-chlorobiphenyl. 4-Chlorobiphenyl + Oxygen + NADH + H+ <=> cis-2,3-Dihydro-2,3-dihydroxy-4'-chlorobiphenyl + NAD+ (R05261, EC 1.14.12.18); catalysed by biphenyl 2,3-dioxygenase subunit alpha (bphAa, bphA1, K08689), biphenyl 2,3-dioxygenase subunit beta (bphAb, bphA2, K15750), biphenyl 2,3-dioxygenase ferredoxin component (bphAc, bphA3, K18087), biphenyl 2,3-dioxygenase ferredoxin reductase component (bphAd, bphA4, K18088). Alternatively: 4-Chlorobiphenyl + Oxygen + NADPH + H+ <=> cis-2,3-Dihydro-2,3-dihydroxy-4'-chlorobiphenyl + NADP+ (R05262, EC 1.14.12.18); catalysed by biphenyl 2,3-dioxygenase subunit alpha (bphAa, bphA1, K08689), biphenyl 2,3-dioxygenase subunit beta (bphAb, bphA2, K15750), biphenyl 2,3-dioxygenase ferredoxin component (bphAc, bphA3, K18087), biphenyl 2,3-dioxygenase ferredoxin reductase component (bphAd, bphA4, K18088).
6. cis-2,3-Dihydro-2,3-dihydroxy-4'-chlorobiphenyl => 2,3-Dihydroxy-4'-chlorobiphenyl. cis-2,3-Dihydro-2,3-dihydroxy-4'-chlorobiphenyl + NAD+ <=> 2,3-Dihydroxy-4'-chlorobiphenyl + NADH + H+ (R05241, EC 1.3.1.56); catalysed by cis-2,3-dihydrobiphenyl-2,3-diol dehydrogenase (bphB, K08690).
7. 2,3-Dihydroxy-4'-chlorobiphenyl => 2-Hydroxy-6-oxo-6-(4'-chlorophenyl)-hexa-2,4-dienoate. 2,3-Dihydroxy-4'-chlorobiphenyl + Oxygen <=> 2-Hydroxy-6-oxo-6-(4'-chlorophenyl)-hexa-2,4-dienoate (R05245, EC 1.13.11.39); catalysed by biphenyl-2,3-diol 1,2-dioxygenase (bphC, K00462).
8. 2-Hydroxy-6-oxo-6-(4'-chlorophenyl)-hexa-2,4-dienoate => 2-Hydroxy-2,4-pentadienoate + 4-Chlorobenzoate. 2-Hydroxy-6-oxo-6-(4'-chlorophenyl)-hexa-2,4-dienoate + H2O <=> 4-Chlorobenzoate + 2-Hydroxy-2,4-pentadienoate (R05359, EC 3.7.1.8); catalysed by 2,6-dioxo-6-phenylhexa-3-enoate hydrolase (bphD, K10222).

[Required orthologs, block by block]
1. complex of biphenyl 2,3-dioxygenase subunit alpha (bphAa, bphA1, K08689) + biphenyl 2,3-dioxygenase subunit beta (bphAb, bphA2, K15750) + biphenyl 2,3-dioxygenase ferredoxin component (bphAc, bphA3, K18087) + biphenyl 2,3-dioxygenase ferredoxin reductase component (bphAd, bphA4, K18088)
2. cis-2,3-dihydrobiphenyl-2,3-diol dehydrogenase (bphB, K08690)
3. biphenyl-2,3-diol 1,2-dioxygenase (bphC, K00462)
4. 2,6-dioxo-6-phenylhexa-3-enoate hydrolase (bphD, K10222)

[Logical definition]
K08689+K15750+K18087+K18088 K08690 K00462 K10222

[Organisms with the complete set]
* 4 genomes: Bacteria 4
* Including Pseudoxanthomonas spadix, Paraburkholderia xenovorans LB400, Paraburkholderia xenovorans LB400, Polaromonas naphthalenivorans

This module is Biphenyl degradation, biphenyl => 2-oxopent-4-enoate + benzoate.
KEGG module M00543
Class: Pathway modules > Xenobiotics biodegradation > Aromatics degradation

[Pathways]
* Dioxin degradation (map00621)
* Metabolic pathways (map01100)
* Microbial metabolism in diverse environments (map01120)
* Degradation of aromatic compounds (map01220)

[Reaction modules]
* RM004  Dihydroxylation of aromatic ring, type 1 (dioxygenase and dehydrogenase reactions)
* RM010  Dihydroxylation and meta-cleavage of aromatic ring, type 1
